Organism: Escherichia coli K-12 MG1655
Source: RegulonDB 14.5
Location: 2154016-2164998, forward strand
Promoter sequences: the transcription start is the capital letter

Genes in order:
1. mdtA (b2074): multidrug efflux pump membrane fusion protein MdtA
2. mdtB (b2075): multidrug efflux pump RND permease subunit MdtB
3. mdtC (b2076): multidrug efflux pump RND permease subunit MdtC
4. mdtD (b2077): putative multidrug efflux pump MdtD
5. baeS (b2078): sensor histidine kinase BaeS
6. baeR (b2079): DNA-binding transcriptional activator BaeR

Transcription units:
- mdtA, mdtB, mdtC, mdtD, baeS, baeR, from promoter mdtAp (sigma38), start -37 from mdtA, sequence ccagacagtgtttcataattcctccatttttctcccttattggctggctacactagtatcAttccgcgaaacgtttcagga; activated by CpxR-phosphorylated, BaeR-phosphorylated. Strong evidence, PMID 12107133.
- baeS, baeR. Unrated evidence, PMID 8282725.

Operon: mdtABCD-baeSR
